A KEGG ortholog group

## Functional classification
- KEGG Orthology (KO) > Brite Hierarchies > Protein families: metabolism > Peptidases and inhibitors
- KEGG Orthology (KO) > Brite Hierarchies > Protein families: metabolism > Peptidoglycan biosynthesis and degradation proteins
- Peptidases and inhibitors > Cysteine peptidases > Family C40
- Peptidoglycan biosynthesis and degradation proteins > Peptidoglycan biosynthesis and degradation > Endopeptidase

Name of this ortholog: peptidoglycan DL-endopeptidase LytF
KEGG ortholog K19223
Symbol: lytF, cwlE
EC: 3.4.-.-

## Genes in model organisms
- Bacillus subtilis subsp. subtilis 168: lytF

## Cross-references
- COG: COG0791 COG1388
- CAZy: CBM50

## References
- Ohnishi R et al. Peptidoglycan hydrolase LytF plays a role in cell separation with CwlF during vegetative growth of Bacillus subtilis. J Bacteriol 181:3178-84 (1999) doi:10.1128/JB.181.10.3178-3184.1999
